Organism: Mus musculus
Source: miRTarBase
Content: experimentally tested microRNA to target interactions; genes are those of the organism named

Repressed targets with strong evidence (1):
- Suz12 (SUZ12 polycomb repressive complex 2 subunit): Luciferase reporter assay, qrt-pcr, rna-seq; PMID 24169343, 33541373

microRNA: hsa-miR-200b-3p
